Regulatory network of YAP1-1 and YAP1-2
The WW domains dictate isoform-specific regulation of YAP1 stability and pancreatic cancer cell malignancy. Qiang Guo, et al. Theranostics. 2020;10(10):4422-4436. PMC7150473, F8

Schematic diagram of the regulatory network of YAP1-1 and YAP1-2. YAP1 expression and its intracellular localization are tightly regulated in response to various input signals including cell-cell contact. In the current study, systemic analysis and comparison of eight YAP1 isoforms were carried out and unveiled functional difference between the YAP1 subgroups and mechanism of differential regulation. At low density, both YAP1-1 and YAP1-2 protein isoforms can localize to nucleus to regulate target gene expression and promote proliferation, metastasis and stemness of cancer cells. However, at high cell density, activated Hippo pathway leads to YAP1 phosphorylation and cytoplasmic retention/sequestering. YAP1-2 with two WW domains is capable of forming de novo YAP1-2/LATS1/AMOT complex, rendering it more susceptible to LATS1/2 phosphorylation and subsequent degradation via β-TRCP-mediated ubiquitination.
